Relations of Homo sapiens COP1 in PhosphoSitePlus, through Pathway Commons

COP1 has its phosphorylation controlled by ATM [PMID 16931761, 20843328, 25957415].